coenzyme A biosynthesis I (bacteria)

Organisms with evidence: Populus trichocarpa, Arabidopsis thaliana
Source: PlantCyc 17.0

Identifier: COA-PWY
Pathway class: Coenzyme A Biosynthesis
Part of: superpathway of pantothenate and coenzymeA biosynthesis
Linked pathways: (R)-pantothenate -> phosphopantothenate biosynthesis I
References: PMID 16415216, 15893380, 12860978, 12614618

Summary:
General background: Coenzyme A (CoA) is a cofactor of ubiquitous occurrence in plants, bacteria and animals needed in a large number of enzymatic reactions central to intermediary metabolism, including the oxidation of fatty acids, carbohydrates, and amino acids. Coenzyme A is the common acyl carrier in prokaryotic and eukaryotic cells required for a multitude of reactions for both biosynthetic and degradative pathways amongst others forming derivatives that are key intermediates in energy metabolism [PMID 16415216]. The biosynthesis of CoA is of equal importance with regard to its recognition as a target for antibacterial drug discovery and to the association of human neurodegenerative disorder with mutations in pantothenate kinase [PMID 15893380]. About the pathway: The biosynthesis of CoA is carried out from pantothenate in five enzymatic steps. All of the enzymes involved have been recently identified in Arabidopsis thaliana and the metabolic sequence confirmed in vitro by combining the recombinant enzymes [PMID 12860978]. Pantothenate kinase, the enzyme catalyzing the first step, phosphorylates 4'-phosphopantothenate to 4'-phosphopantothenate followed by the addition of cysteine resulting in the formation of (R)-4'-phospho-N-pantothenoylcysteine (PPC). PPC is decarboxylated in the next reaction to 4'-phosphopantetheine and then in two successive reactions converted to CoA by the enzymatic action of 4'-phosphopantetheine adenylyltransferase and dephospho-CoA kinase [PMID 12860978] [PMID 12614618]. The reactions in the biosynthetic route towards CoA parallel the reaction sequence obtained in bacteria but differ regarding the functionality of the involved enzymes. In plants every step is catalyzed by single monofunctional enzymes, whereas in bacteria and mammals bifunctional enzymes are employed [PMID 16415216].

Reaction steps:
1. (R)-4'-phosphopantothenate + L-cysteine + CTP => (R)-4'-phosphopantothenoyl-L-cysteine + pyrophosphate + CMP + H+ (EC 6.3.2.5; P-PANTOCYSLIG-RXN)
   no enzyme is linked to this step in the database
2. H+ + (R)-4'-phosphopantothenoyl-L-cysteine => 4'-phosphopantetheine + CO2 (EC 4.1.1.36; P-PANTOCYSDECARB-RXN)
   enzyme: phosphopantothenoylcysteine decarboxylase [Arabidopsis thaliana], encoded by AtCoaC (AT3G18030); evidence: PMID 12860978, 12614618. Note: The cDNA encoding the phosphopantothenoylcysteine decarboxylase (PPCDC) was isolated from Arabidopsis thaliana and recombinantly expressed in E. coli. The molecular function was shown to liberate carbon dioxide forming 4'-phosphopantetheine. The enzyme has been crystallized and its reaction mechanism investigated.
   enzyme: phosphopantothenoylcysteine decarboxylase [Arabidopsis thaliana], encoded by AT1G48605
3. H+ + 4'-phosphopantetheine + ATP => 3'-dephospho-CoA + pyrophosphate (EC 2.7.7.3; PANTEPADENYLYLTRAN-RXN)
   enzyme: 4'-phosphopantetheine adenylyltransferase [Arabidopsis thaliana], encoded by AtCoaD (AT2G18250)
4. 3'-dephospho-CoA + ATP => coenzyme A + ADP + H+ (EC 2.7.1.24; DEPHOSPHOCOAKIN-RXN)
   enzyme: dephospho-CoA kinase [Chlamydomonas reinhardtii], encoded by Cre13.g586250
   enzyme: dephospho-CoA kinase [Arabidopsis thaliana], encoded by AtCoaE (AT2G27490)

Genes (5): AtCoaC, AT1G48605, AtCoaD, Cre13.g586250, AtCoaE
